Complex: ING4 complex (ING4, JADE2, KAT7, MEAF6)
Species: Homo sapiens
Database: CORUM
Description: ING4 associates with the HBO1 HAT required for normal progression through S phase and the majority of histone H4 acetylation in vivo. ING subunits are probably crucial for acetylation of chromatin substrates.
Synonyms: ING4 complex (ING4, PHF15, HBO1, C1orf149)
Functions: mitotic cell cycle; angiogenesis; regulation of cell cycle
Cell line: HeLa S3 cells
Purification: affinity chromatography technology; mass spectrometry studies of complexes
Reference: PMID 16387653

Subunits (4):
- ING4 (inhibitor of growth family member 4): Inhibitor of growth protein 4
- KAT7 (lysine acetyltransferase 7): Histone acetyltransferase KAT7
- MEAF6 (MYST/Esa1 associated factor 6): Chromatin modification-related protein MEAF6
- JADE2 (jade family PHD finger 2): E3 ubiquitin-protein ligase Jade-2
